A glycan

## Properties
  Mass: 504.4
  Composition: (Glc)3

The glycan described above: Isomaltotriose analog
KEGG glycan G01777
Also called: (Glc)3

## Cross-references
  CCSD
  GlyTouCan: G83205DW
  JCGGDB: JCGG-STR008971
